# leucine degradation I (LEUDEG-PWY)

Organism: Pseudomonas aeruginosa PAO1
Source: PAMDB

## Proteins
Branched-chain-amino-acid aminotransferase (ilvE, PA5013); methylcrotonyl-CoA carboxylase, beta-subunit MccB; beta subunit of geranoyl-CoA carboxylase, GnyB (liuB, PA2014); putative 3-methylglutaconyl-CoA hydratase gamma-carboxygeranoyl-CoA hydratase, GnyH (liuC, PA2013); methylcrotonyl-CoA carboxylase, alpha-subunit (biotin-containing) alpha subunit of geranoyl-CoA carboxylase, GnyA; MccA (liuD, PA2012); 3-hydroxy-3-methylglutaryl-CoA lyase HMG-CoA lyase; HMG lyase, MvaB; Hydroxymethylglutaryl-coenzymeA lyase, GnyH; 3-hydroxy-gamma-carboxygeranoyl-CoA lyase, GnyL (liuE, PA2011)

## Metabolites
Hydrogen ion; ATP; ADP; Water; phosphate; coenzyme A; Carbon dioxide; acetyl-CoA; acetoacetate; isovaleryl-CoA; Hydrogen carbonate; 3-methylcrotonyl-CoA; 3-methylglutaconyl-CoA; L-Leucine; alpha-Ketoglutarate; L-glutamate; 4-methyl-2-oxopentanoate; (S)-3-hydroxy-3-methylglutaryl-CoA

## Reactions of these enzymes among the pathway's metabolites
1. (S)-3-hydroxy-3-methylglutaryl-CoA <=> acetoacetate + acetyl-CoA; enzyme: 3-hydroxy-3-methylglutaryl-CoA lyase HMG-CoA lyase; HMG lyase, MvaB; Hydroxymethylglutaryl-coenzymeA lyase, GnyH; 3-hydroxy-gamma-carboxygeranoyl-CoA lyase, GnyL (liuE)